Pathway figure: Simplified methanol metabolic networks and the performance of three fermentation processes
Paper: Expression of multidrug transporter P‐glycoprotein in Pichia pastoris affects the host's methanol metabolism. Wan‐cang Liu, et al. Microb Biotechnol. 2019 Nov;12(6):1226-1236. PMC6801151, F9
Text mining of the figure suggests these Mus musculus genes: Cat, oh, Pgp

Caption: Simplified methanol metabolic networks and the performance of three fermentation processes. Pathway A is formaldehyde dissimilation pathway, and pathway B is formaldehyde assimilation pathway. The green arrow indicates conventional strategy, red arrow indicates replacement strategy, and blue arrow indicates supplemented strategy. The upward arrow indicates upregulated, and the downward arrow indicates downregulated. One arrow indicates small changes, and two arrows indicate strong changes. Abbreviations (enzymes): AOX, alcohol oxidase; CTA, catalase; FLD, NAD +‐dependent formaldehyde dehydrogenase; FDH, NAD +‐dependent formate dehydrogenase; IDH, NAD +‐dependent isocitrate dehydrogenase; MDH, NAD +‐dependent malate dehydrogenase; α‐KGDHs, NAD +‐dependent α‐ketoglutarate dehydrogenases.
